Reaction: O2 + Reduced acceptor + 1-Alkyl-2-acylglycerophosphoethanolamine <-> 2 H2O + Acceptor + O-1-Alk-1-enyl-2-acyl-sn-glycero-3-phosphoethanolamine (SABIO-RK)
Pathways: Ether lipid metabolism; Glycerophospholipid metabolism; Metabolic pathways
KEGG Reaction: R04571